Arylsulfatase D (gene ARSD, UniProt P51689, HMDBP00316); also called ASD

Organism: Homo sapiens
EC: 3.1.6.-
Location: Lysosome (Potential)
General function: Involved in catalytic activity
Domains: Sulfatase (PF00884)

Associated metabolites
Estrone sulfate; Estrone; 3-O-Sulfogalactosylceramide (d18:1/24:0); Calcium; Sulfate; Water; Galactosylceramide (d18:1/16:0); Galactosylceramide (d18:1/18:0); Galactosylceramide (d18:1/20:0); Galactosylceramide (d18:1/22:0); Galactosylceramide (d18:1/24:1(15Z)); Galactosylceramide (d18:1/26:1(17Z)); Galactosylceramide (d18:1/18:1(9Z))

Pathways
Starch and sucrose metabolism (map00500)

Gene Ontology
Function: sulfuric ester hydrolase activity; hydrolase activity, acting on ester bonds; catalytic activity; hydrolase activity
Process: metabolic process

References
PMID 19159218, PMID 15489334, PMID 15772651, PMID 7720070, PMID 11177574